SynGO synapse annotation of Chrna7
GO-CAM causal activity model. Organism: Rattus norvegicus.
Rationale: presynaptic immuno gold labeling of nAChR alpha 7 in HC 21/11/2017 Pim - Literal: "The ultrastructural investigation of dentate gyrus and CA1 and CA3 regions revealed α7 nAChR-LIR at synaptic sites in all hippocampal areas (Fig. 5). Gold particles were located mainly (1) at the postsynaptic density, (2) within the synaptic cleft, (3) in the postsynaptic cytoplasm (Figs. 5-7), ". Experimental description: Postembedding immunogold labeling for electron microscopy. Freeze- substituted tissue was used to preserve greater immunoreactivity of the tissue and achieve maximum staining intensity. Three adult (all 22 months old) CFHB male rats were anesthetized with Sagatal and per- fused through the heart with 50 ml of 0.9% saline followed by 250 ml 0.1 M phosphate buffer, pH 7.4, containing 4% paraformaldehyde, 0.05% glutaraldehyde, and 0.2% picric acid (Somogyi and Takagi, 1982). Hip- pocampus was dissected immediately, and

Annotated activities:
1. activity of Chrna7 [electron microscopy, immunodetection assay: PMID 11588172]
   occurs in: postsynaptic specialization membrane (part of hippocampal formation) [PMID 11588172]

Gene products: Chrna7